Subunit: VAPB
Organism: Homo sapiens

Complexes listed under this subunit:
VAPB x2 [PDB; PDB:3ikk]
VAPB-PTPIP51 complex: VAPB, RMDN3 [SIGNOR]
SPG33-VAPB complex: VAPB, ZFYVE27 [CORUM; PMID 21976701]
HT_DM_Cluster133: VAPB, REEP3, ANKRD13C, REEP2, REEP4, REEP1, VAPA [Compleat; PMID 22036573]